# Arginine and Proline Metabolism (SMP0012004, PW012862)

Organism: Saccharomyces cerevisiae
Category: Metabolite Pathway / Metabolic

## Description
Arginine and proline metabolism demonstrates the co-metabolism of arginine, ornithine, proline, citrulline and glutamate in mitochondria. Argininosuccinate synthase catalyzes citrulline into argininosuccinic acid with ATP and L-Aspartic acid. Argininosuccinic acid is cleaved by argininosuccinate lyase to generate L-arginine (arginine), which also generated fumaric acid for citric acid cycle. Citrulline can be generated from ornithine by the ornithine carbamoyltransferase at mitochondria; and ornithine can be generated by series of metabolism that is associated with proline dehydrogenase 1 (with cofactor FAD) and pyrroline-5-carboxylate reductase 2 at mitochondria. Proline is derived from L-glutamatic acid with conversion of L-glutamatic acid to 1-pyrroline-5-carboxylic acid by delta-1-pyrroline-5-carboxylate dehydrogenase and NAD; then 1-pyrroline-5-carboxylic acid can converted to L-proline via proline dehydrogenase 1 with cofactor FAD.

## Steps
1. Carbon dioxide + 2 Adenosine triphosphate + Ammonia + Water => Carbamoyl phosphate + Phosphoric acid + 2 Adenosine diphosphate; EC 6.3.4.16; in Mitochondrion
2. Carbamoyl phosphate + Ornithine => Citrulline + Phosphate; catalyst: Ornithine carbamoyltransferase, mitochondrial; EC 2.1.3.3; in Mitochondrial Matrix
3. Transport: 0 Citrulline [Mitochondrial Matrix] + Ornithine [Cytoplasm] => 0 Citrulline [Cytoplasm] + Ornithine [Mitochondrial Matrix]
4. Oxoglutaric acid + Ornithine <=> L-Glutamic γ-semialdehyde + L-Glutamic acid; catalyst: Ornithine aminotransferase, mitochondrial (CAR2); EC 2.6.1.13; in Mitochondrial Matrix
5. Water + L-Glutamic acid + NAD => Ammonia + Oxoglutaric acid + NADH; catalyst: Glutamate dehydrogenase 1, mitochondrial; EC 1.4.1.3; in Mitochondrial Matrix
6. L-Glutamic γ-semialdehyde + Water + NAD => L-Glutamic acid + NADH + Hydrogen Ion; catalyst: Delta-1-pyrroline-5-carboxylate dehydrogenase, mitochondrial; EC 1.2.1.88; in Mitochondrial Matrix
7. L-Glutamic γ-semialdehyde <=> 1-Pyrroline-5-carboxylic acid; spontaneous; in Mitochondrial Matrix
8. 2 Water + 1-Pyrroline-5-carboxylic acid + NAD <=> L-Glutamic acid + NADH; catalyst: Delta-1-pyrroline-5-carboxylate dehydrogenase, mitochondrial; EC 1.2.1.88; in Mitochondrial Matrix
9. 1-Pyrroline-5-carboxylic acid <=> L-Proline; EC 1.5.5.2; in Mitochondrial Matrix
10. L-Proline + NAD => 1-Pyrroline-5-carboxylic acid + NADH; catalyst: Pyrroline-5-carboxylate reductase 2; EC 1.5.1.2; in Cytoplasm
11. Adenosine triphosphate + tRNA(Pro) + L-Proline => Adenosine monophosphate + L-Prolyl-tRNA(Pro) + Pyrophosphate; in Cytoplasm
12. Oxygen + Oxoglutaric acid + L-Proline => 4-Hydroxyproline + Carbon dioxide + Succinic acid; catalyst: Prolyl 4-hydroxylase; EC 1.14.11.2; in Cytoplasm
13. 4-Hydroxyproline <=> Pyrroline hydroxycarboxylic acid; EC 1.5.5.2; in Mitochondrial Matrix
14. NAD + Water + Pyrroline hydroxycarboxylic acid => 4-Hydroxy-L-glutamic acid + NADPH; catalyst: Delta-1-pyrroline-5-carboxylate dehydrogenase, mitochondrial; EC 1.2.1.88; in Mitochondrion
15. 4-Hydroxy-L-glutamic acid <=> L-4-Hydroxyglutamate semialdehyde; EC 1.5.5.2; in Mitochondrion
16. NAD + 4-Hydroxy-L-glutamic acid + Water => NADPH + L-4-Hydroxyglutamate semialdehyde; catalyst: Delta-1-pyrroline-5-carboxylate dehydrogenase, mitochondrial; EC 1.2.1.88; in Mitochondrion
17. Oxalacetic acid + 4-Hydroxy-L-glutamic acid => L-Aspartic acid + 4-Hydroxy-2-oxoglutaric acid; catalyst: Aspartate aminotransferase, cytoplasmic; in Cytosol
18. L-Aspartic acid + Citrulline + Adenosine triphosphate => Adenosine monophosphate + Argininosuccinic acid + Pyrophosphate; catalyst: argininosuccinate synthase (ARG1); in Cytoplasm
19. 2 Argininosuccinic acid => Fumaric acid + L-Arginine; catalyst: Argininosuccinate lyase (ARG4); EC 4.3.2.1; in Cytoplasm
20. L-Arginine + tRNA(Arg) + Adenosine triphosphate => Adenosine monophosphate + Pyrophosphate + L-Arginyl-tRNA(Arg); EC 6.1.1.19; in Mitochondrial Matrix
21. Glycine + L-Arginine <=> Guanidoacetic acid + Ornithine; catalyst: Glycine amidinotransferase, mitochondrial; EC 2.1.4.1; in Mitochondrial Matrix
22. Guanidoacetic acid + S-Adenosylmethionine => Creatine + S-Adenosylhomocysteine; EC 2.1.1.2; in Cytoplasm
23. Creatine + Adenosine triphosphate => Phosphocreatine + Adenosine diphosphate; catalyst: Creatine kinase B-type; EC 2.7.3.2; in Cytoplasm
24. L-Arginine + Water => Ornithine + Urea; catalyst: Arginase-1; EC 3.5.3.1; in Cytoplasm
25. Urea + Carbonic acid + Adenosine triphosphate <=> Adenosine diphosphate + Hydrogen Ion + Urea-1-carboxylic acid + Phosphate; catalyst: urea carboxylase / allophanate hydrolase (DUR1,2, DUR80)
26. Water + Hydrogen Ion + Urea-1-carboxylic acid => Ammonium + Carbon dioxide; catalyst: urea carboxylase / allophanate hydrolase (DUR1,2, DUR80)
27. 4 Oxygen + 2 L-Arginine + 3 NADPH => 2 Nitric oxide + 3 NADP + 2 N(omega)-Hydroxyarginine + 4 Water; catalyst: Nitric-oxide synthase, brain; EC 1.14.13.39; in Cell Membrane
28. Pyrroline hydroxycarboxylic acid <=> L-4-Hydroxyglutamate semialdehyde; spontaneous; in Mitochondrion
29. 4-Hydroxyproline + NAD => NADH + Pyrroline hydroxycarboxylic acid; catalyst: Pyrroline-5-carboxylate reductase 2; EC 1.5.1.2; in Cytoplasm
30. Water + 4-Hydroxyproline + Oxygen => 1-Pyrroline-4-hydroxy-2-carboxylate + Hydrogen peroxide + Ammonia; catalyst: D-amino-acid oxidase; EC 1.4.3.3; in Lysosome
31. L-Proline => D-Proline; in Cytosol
32. D-Proline + Water + Oxygen => 1-Pyrroline-2-carboxylic acid + Hydrogen peroxide + Ammonia; catalyst: D-amino-acid oxidase; EC 1.4.3.3; in Lysosome

## Linked pathways
D-Arginine and D-Ornithine Metabolism (SMP0000036) via L-Arginine, Ornithine; Alanine Metabolism (SMP0000055) via L-Aspartic acid; Citric Acid Cycle (SMP0000057) via Fumaric acid

## Proteins
Ornithine aminotransferase, mitochondrial (CAR2, P07991); Argininosuccinate lyase (ARG4, P04076); Argininosuccinate synthase (ARG1, P22768); urea carboxylase / allophanate hydrolase (DUR1,2, DUR80, P32528)

## Metabolites
1-Pyrroline-2-carboxylic acid; 1-Pyrroline-4-hydroxy-2-carboxylate; 1-Pyrroline-5-carboxylic acid; 4-Hydroxy-2-oxoglutaric acid; 4-Hydroxy-L-glutamic acid; 4-Hydroxyproline; Adenosine diphosphate; Adenosine monophosphate; Adenosine triphosphate; Ammonia; Ammonium; Argininosuccinic acid; Carbamoyl phosphate; Carbon dioxide; Carbonic acid; Citrulline; Creatine; D-Proline; Fumaric acid; Glycine; Guanidoacetic acid; Hydrogen Ion; Hydrogen peroxide; L-4-Hydroxyglutamate semialdehyde; L-Arginine; L-Aspartic acid; L-Glutamic acid; L-Glutamic γ-semialdehyde; L-Proline; N(omega)-Hydroxyarginine; NAD; NADH; NADP; NADPH; Nitric oxide; Ornithine; Oxalacetic acid; Oxoglutaric acid; Oxygen; Phosphate; Phosphocreatine; Phosphoric acid; Pyrophosphate; Pyrroline hydroxycarboxylic acid; S-Adenosylhomocysteine; S-Adenosylmethionine; Succinic acid; Urea; Urea-1-carboxylic acid; Water

## References
PMID 1802034, PMID 7813418, PMID 24374639